A KEGG ortholog group

The ortholog described above: DEAD-box ATP-dependent RNA helicase 50
KEGG ortholog K29245
Symbol: RH50
EC: 5.6.2.7

Genes in model organisms
Arabidopsis thaliana (thale cress): AT3G06980
